Most significant GeneGO pathway map
Identification of novel microRNA regulatory pathways associated with heterogeneous prostate cancer. Yifei Tang, et al. BMC Syst Biol. 2013;7(Suppl 3):S6-S6. PMC3852103, F2

The most significant GeneGO pathway map. Development: Ligand-independent activation of ESR1 and ESR2. Additional file shows the legend for this map. The target genes of the putative DE-miRNA are denoted by red bars. The light red hexagon labelled "D" denotes an association with prostate cancer.

Candidate Homo sapiens genes, from OCR of the figure and alias matching: EGF, IGF1, EGFR, ERBB2, IRS1, GRB2, HRAS, CAT, PDPK1, RAF1, NCOA3, MAPK3, MAPK1, NCOA1, CCND1, NCOA2, ESR2, TFF1
